Gamma-butyrobetaine dioxygenase (gene BBOX1, UniProt O75936, HMDBP00382, locus 11p14.2); also called Gamma-BBH, Gamma-butyrobetaine hydroxylase, Gamma-butyrobetaine,2-oxoglutarate dioxygenase

Organism: Homo sapiens
EC: 1.14.11.1
Location: Cytoplasm
General function: Involved in iron ion binding
Specific function: Catalyzes the formation of L-carnitine from gamma-butyrobetaine.
Domains: DUF971 (PF06155), TauD (PF02668)

Reactions
reaction R02397 (experimental data)

Associated metabolites
L-Carnitine; 4-Trimethylammoniobutanoic acid; Fe2+; Spermine; Spermidine; Norspermidine; N1-Acetylspermine; Putrescine; Ascorbic acid (PMID 17139284, 17016423, 6432788, 10709635, 1962562); Oxoglutaric acid; Succinic acid (PMID 17139284, 17016423, 10820142); Oxygen; Carbon dioxide

Pathways
carnitine biosynthesis; Carnitine Synthesis (SMP00465); Lysine degradation (map00310)

Gene Ontology
Biological process: carnitine biosynthetic process
Cellular component: cytosol; mitochondrion; actin cytoskeleton; intracellular membrane-bounded organelle
Function: cation binding; transition metal ion binding; catalytic activity; binding; oxidoreductase activity; iron ion binding; oxidoreductase activity, acting on paired donors, with incorporation or reduction of molecular oxygen; ion binding; oxidoreductase activity, acting on paired donors, with incorporation or reduction of molecular oxygen, 2-oxoglutarate as one donor, and incorporation of one atom each of oxygen into both donors; metal ion binding
Molecular function: oxidoreductase activity, acting on single donors with incorporation of molecular oxygen, incorporation of two atoms of oxygen; gamma-butyrobetaine dioxygenase activity; iron ion binding; zinc ion binding
Process: metabolic process; cellular metabolic process; betaine metabolic process; oxidation reduction; cellular amino acid and derivative metabolic process; cellular amino acid derivative metabolic process; cellular biogenic amine metabolic process; carnitine biosynthetic process; carnitine metabolic process

References
PMID 14702039, PMID 15489334, PMID 9753662